# CCDC22
Organism: Homo sapiens

Complexes listed under this subunit:
- HT_DM_Cluster266: CCDC22, CCDC93, COMMD10 [Compleat; PMID 22036573]
- CCDC22-CCDC93-C16orf62 complex: CCDC22, CCDC93, VPS35L [CORUM; PMID 25355947]
- COMMD1-CCDC22-CCDC93-C16orf62 complex: CCDC22, CCDC93, VPS35L, COMMD1 [CORUM; PMID 25355947]
- CCDC22-CCDC93-C16orf62-FAM21-WASH1 complex: WASHC1, CCDC22, CCDC93, VPS35L, WASHC2C [CORUM; PMID 25355947]
- CCDC22, CCDC93, COMMD6, COMMD7, COMMD2, COMMD1, COMMD5, COMMD4, COMMD8, COMMD9, COMMD3, COMMD10 [PDB; PDB:8f2u, PDB:8p0w]
- CCC complex: CCDC22, CCDC93, VPS35L, COMMD6, COMMD7, COMMD2, COMMD1, COMMD5, COMMD4, COMMD8, COMMD9, COMMD3, COMMD10 [CORUM; PMID 25355947]
- CCC-Wash (WASH1, FAM21C) complex: WASHC1, CCDC22, CCDC93, VPS35L, COMMD6, COMMD7, COMMD2, COMMD1, COMMD5, COMMD4, COMMD8, COMMD9, COMMD3, WASHC2C, COMMD10 [CORUM; PMID 25355947]